MNXR105722: Y+LAT2 Utilized transport

Reaction: Na(+) (MNXM27) [side 1] + L-cysteine (MNXM738068) [side 1] + L-phenylalanine (MNXM741664) [side 2] = Na(+) (MNXM27) [side 2] + L-cysteine (MNXM738068) [side 2] + L-phenylalanine (MNXM741664) [side 1]
Mass and charge balanced. Transport between compartments.
Compounds:
- Na(+) (MNXM27; chebi:29101), Na, charge 1, SMILES [Na+]
- L-cysteine (MNXM738068; chebi:35235), C3H7NO2S, charge 0, SMILES [NH3+][C@@H](CS)C(=O)[O-]
- L-phenylalanine (MNXM741664; chebi:58095), C9H11NO2, charge 0, SMILES [NH3+][C@@H](CC1=CC=CC=C1)C(=O)[O-]

The same reaction in each source database:
- BiGG r1798 (Y+LAT2 Utilized transport): L-Cysteine [cytosol] + Sodium [cytosol] + L-Phenylalanine [extracellular] = L-Phenylalanine [cytosol] + L-Cysteine [extracellular] + Sodium [extracellular]
- VMH r1798: Sodium [extracellular] + L-cysteine [extracellular] + L-phenylalanine [cytosol] => Sodium [cytosol] + L-cysteine [cytosol] + L-phenylalanine [extracellular]
